The One Electron Transmembrane Transfer Complex (HmcABCDEF) Family (TC 5.B.13)
============================================================

Transporter Classification Database family. Class 5: Transmembrane Electron Carriers; subclass 5.B: Transmembrane 1-electron transfer carriers. Superfamily: Iron-Sulfur Protein (ISP) Superfamily.

The One Electron Transmembrane Transfer Complex (HmcABCDEF) Family This family of electron carrier systems has been implicated in transfer of single electrons from periplasmic H2 oxidation to sulfate reduction in the cytoplasm of Desulfovibrio species (Pires et al. 2006).